RHEA:58496: choline + NADH + O2 + H(+) = trimethylamine + glycolaldehyde + NAD(+) + H2O

Participants:
- choline: CHEBI:15354; formula C5H14NO, charge 1; SMILES C[N+](C)(C)CCO
- NADH [NADH(2−)]: CHEBI:57945; formula C21H27N7O14P2, charge -2; SMILES NC(=O)C1=CN([C@@H]2O[C@H](COP(=O)([O-])OP(=O)([O-])OC[C@H]3O[C@@H](n4cnc5c(N)ncnc54)[C@H](O)[C@@H]3O)[C@@H](O)[C@H]2O)C=CC1
- O2 [dioxygen]: CHEBI:15379; formula O2, charge 0; SMILES O=O
- H(+) [hydron]: CHEBI:15378; formula H, charge 1; SMILES [H+]
- trimethylamine [trimethylammonium]: CHEBI:58389; formula C3H10N, charge 1; SMILES C[NH+](C)C
- glycolaldehyde: CHEBI:17071; formula C2H4O2, charge 0; SMILES O=CCO
- NAD(+) [NAD(1−)]: CHEBI:57540; formula C21H26N7O14P2, charge -1; SMILES NC(=O)c1ccc[n+]([C@@H]2O[C@H](COP(=O)([O-])OP(=O)([O-])OC[C@H]3O[C@@H](n4cnc5c(N)ncnc54)[C@H](O)[C@@H]3O)[C@@H](O)[C@H]2O)c1
- H2O [water]: CHEBI:15377; formula H2O, charge 0; SMILES O
Reaction SMILES (left to right): C[N+](C)(C)CCO.NC(=O)C1=CN([C@@H]2O[C@H](COP(=O)([O-])OP(=O)([O-])OC[C@H]3O[C@@H](N4C=NC5=C4N=CN=C5N)[C@H](O)[C@@H]3O)[C@@H](O)[C@H]2O)C=CC1.O=O.[H+]>>C[NH+](C)C.[H]C(=O)CO.NC(=O)C1=CC=C[N+]([C@@H]2O[C@H](COP(=O)([O-])OP(=O)([O-])OC[C@H]3O[C@@H](N4C=NC5=C4N=CN=C5N)[C@H](O)[C@@H]3O)[C@@H](O)[C@H]2O)=C1.[H]O[H]
Status: approved, chemically balanced.

Literature: PMID:25440057
